S-(5-Hydroxy-2-furoyl)-CoA
KEGG compound C03724

Properties:
- Formula: C26H38N7O19P3S
- Exact mass: 877.1156
- Mol weight: 877.60

Reactions:
- 2-Furoyl-CoA + Acceptor + H2O <=> S-(5-Hydroxy-2-furoyl)-CoA + Reduced acceptor (R02987, EC 1.3.99.8)
- S-(5-Hydroxy-2-furoyl)-CoA + H2O <=> 2-Oxoglutaryl-CoA (R10211, EC 3.1.1.-)

Pathways:
- Furfural degradation (map00365)
- Metabolic pathways (map01100)
- Microbial metabolism in diverse environments (map01120)

Classification:
- Lipids > FA  Fatty acyls > FA07 Fatty esters > FA0705 Fatty acyl CoAs

Cross-references:
- PubChem: 6489
- ChEBI: 15510
- LIPIDMAPS: LMFA07050267
- J-GLOBAL: J2.745.205A
